Reaction: NADH (MNXM10) + CMP-8-amino-3,8-dideoxy-D-manno-oct-2-ulosonic acid (MNXM11134) + 2-oxoglutarate (MNXM1368744) = CMP-3-deoxy-beta-D-manno-octulosonate (MNXM1364525) + L-glutamate (MNXM741173) + NAD(+) (MNXM8)
Not balanced or not checked.

The same reaction in each source database:
- ModelSEED: NAD + L-Glutamate + CMP-KDO = NADH + 2-Oxoglutarate + H+ + CMP-8-amino-3,8-dideoxy-D-manno-oct-2-ulosonic acid

Names: CMP-8-amino-3,8-dideoxy-D-manno-oct-2-ulosonic acid synthase; CKDOAS

Source identifiers: ModelSEED rxn13680
MetaNetX MNXR137635
